Curated chemical-gene interactions, Comparative Toxicogenomics Database
Organism: Rattus norvegicus

Interactions in context:
- the compound inhibits the reaction [SLC15A2 protein results in increased uptake of glycylsarcosine] (PMID 18713951)

Effects on cell and tissue processes:
- [the compound co-treated with Hydrochlorothiazide] results in decreased regulation of blood pressure, in Blood Vessels (PMID 9379124)
- the compound results in decreased regulation of blood pressure, in Blood Vessels (PMID 9379124)

Compound: moexipril (MeSH C058302)
